Organism: Homo sapiens
Source: CollecTRI
Content: signed transcription factor to target gene interactions collected from curated and text-mined resources

Repressed targets (1):
- PAX6 (paired box 6): GEREDB; PMID 10601036

Transcription factor: VAX1 (ventral anterior homeobox 1)
